# semenogelase
KEGG ortholog K01351
Symbol: KLK3, PSA
EC: 3.4.21.77

Pathways:
- Pathways in cancer (map05200)
- Prostate cancer (map05215)

Functional classification:
- KEGG Orthology (KO) > Brite Hierarchies > Protein families: metabolism > Peptidases and inhibitors
- Enzymes > 3. Hydrolases > 3.4  Acting on peptide bonds (peptidases) > 3.4.21  Serine endopeptidases > 3.4.21.77  semenogelase
- Peptidases and inhibitors > Serine peptidases > Family S1: chymotrypsin family

Genes in model organisms:
- Homo sapiens (human): KLK3

References:
- Espana F et al. Functionally active protein C inhibitor/plasminogen activator inhibitor-3 (PCI/PAI-3) is secreted in seminal vesicles, occurs at high concentrations in human seminal plasma and complexes with prostate-specific antigen. Thromb Res 64:309-20 (1991) PMID:1725227
